Pathway: S-adenosyl-L-methionine biosynthesis
Organism: Thermoplasma acidophilum (strain ATCC 25905 / DSM 1728 / JCM 9062 / NBRC 15155 / AMRC-C165)

Class: Amino-acid biosynthesis

Sub-pathway: S-adenosyl-L-methionine from L-methionine
Step 1 of 1: S-adenosylmethionine synthase, gene mat (Ta0059), UniProt Q9HM12, EC 2.5.1.6
  L-methionine + ATP + H2O = S-adenosyl-L-methionine + phosphate + diphosphate [RHEA:21080]
  Cofactors: Mg(2+)
